MNXR166772: marmesin synthase

Reaction: demethylsuberosin (MNXM104295) + reduced [NADPH--hemoprotein reductase] (MNXM1090405) + O2 (MNXM735438) = oxidized [NADPH--hemoprotein reductase] (MNXM1090406) + (7S)-marmesin (MNXM735083) + H2O (WATER)
Not balanced or not checked.
Compounds:
- demethylsuberosin (MNXM104295; chebi:69042), C14H14O3, charge 0, SMILES CC(C)=CCC1=C(O)C=C2OC(=O)C=CC2=C1
- reduced [NADPH--hemoprotein reductase] (MNXM1090405; rheaG:11964)
- O2 (MNXM735438; chebi:15379), O2, charge 0, SMILES O=O
- oxidized [NADPH--hemoprotein reductase] (MNXM1090406; rheaG:11965)
- (7S)-marmesin (MNXM735083; chebi:6695), C14H14O4, charge 0, SMILES CC(C)(O)[C@@H]1CC2=CC3=C(C=C2O1)OC(=O)C=C3
- H2O (WATER; mnx:WATER), H2O, charge 0, SMILES [H]O[H]
EC numbers: 1.14.14.66 (marmesin synthase)

The same reaction in each source database:
- Rhea 32471: demethylsuberosin + reduced [NADPH--hemoprotein reductase] + O2 = (7S)-marmesin + oxidized [NADPH--hemoprotein reductase] + H2O + H(+)
